Polypeptide chain elongation in Gillisella ampelina (strain ATCC BAA-846 / DSM 112012 / S4) (Agrobacterium vitis)

Class: Protein biosynthesis

Member: Elongation factor P, gene efp (Avi_6026), UniProt B9K2E5
  Location: Cytoplasm
  Function: Involved in peptide bond synthesis. Stimulates efficient translation and peptide-bond synthesis on native or reconstituted 70S ribosomes in vitro. Probably functions indirectly by altering the affinity of the ribosome for aminoacyl-tRNA, thus increasing their reactivity as acceptors for peptidyl transferase.
  Evidence for the pathway: by sequence model
